# TUBB3
Organism: Homo sapiens

Complexes listed under this subunit:
1. SNCA-TUBB3 complex: SNCA, TUBB3 [CORUM; PMID 25028513]